MNXR155247: CDP-choline: diacylglycerol choline phosphotransferase (20:5(5Z,8Z,11Z,14Z,17Z)/14:0)

Reaction: 1,2-Diacyl-sn-glycerol(20:5(5Z,8Z,11Z,14Z,17Z)/14:0) + CDP-choline = Phosphatidylcholine(20:5(5Z,8Z,11Z,14Z,17Z)/14:0) + CMP
Not balanced or not checked.
Compounds:
- 1,2-Diacyl-sn-glycerol(20:5(5Z,8Z,11Z,14Z,17Z)/14:0) (MNXM1091562; biggM:12dgr205n3140)
- CDP-choline (MNXM1103046; chebi:58779), C14H25N4O11P2, charge -1, SMILES C[N+](C)(C)CCOP(=O)([O-])OP(=O)([O-])OC[C@H]1O[C@@H](N2C=CC(N)=NC2=O)[C@H](O)[C@@H]1O
- Phosphatidylcholine(20:5(5Z,8Z,11Z,14Z,17Z)/14:0) (MNXM1093793; biggM:pc205n3140)
- CMP (MNXM1103302; chebi:60377), C9H12N3O8P, charge -2, SMILES NC1=NC(=O)N([C@@H]2O[C@H](COP(=O)([O-])[O-])[C@@H](O)[C@H]2O)C=C1

The same reaction in each source database:
- BiGG CHOPT_EPA_MYRS_c (CDP-choline: diacylglycerol choline phosphotransferase (20:5(5Z,8Z,11Z,14Z,17Z)/14:0)): CMP C9H12N3O8P + H+ + Phosphatidylcholine(20:5(5Z,8Z,11Z,14Z,17Z)/14:0) = CDPcholine C14H25N4O11P2 + 1,2-Diacyl-sn-glycerol(20:5(5Z,8Z,11Z,14Z,17Z)/14:0)
